A-B: Differentially expressed lipid species in participants who did or did not develop diabetes over the 15-year study period
Plasma lipidomics and 15-year risk of incident diabetes: a coronary artery risk development in young adults study. Jessica K. Sprinkles, et al. J Lipid Res. 2026 Mar;67(3). PMC12955097, F2

A-B: Differentially expressed lipid species in participants who did or did not develop diabetes over the 15-year study period. A: Pathway activity network identified upregulated or downregulated pathways between lipid classes. Red and blue arrows indicate upregulated and downregulated pathways, respectively. Pathway activity scores quantify magnitude of activity changes across pathways (0 = no change). B: Lipid reaction network displays significant lipid classes (square nodes) and lipid species (circular nodes). Upregulated classes and species are indicated by yellow squares and red circles, respectively. Downregulated class and species are indicated by purple squares and blue circles, respectively. Gray squares are insignificant or missing data. Strength of associations are indicated by color darkness (darker = more significant)

Text mining of the figure suggests these Homo sapiens genes: PC, TG, LPA
